Organism: Haemophilus influenzae (strain ATCC 51907 / DSM 11121 / KW20 / Rd)

Sub-pathway: 1,3-diaminopropane from L-aspartate 4-semialdehyde
Step 1 of 2: Diaminobutyrate--2-oxoglutarate aminotransferase, gene dat (HI_0949), UniProt P44951, EC 2.6.1.76
  L-2,4-diaminobutanoate + 2-oxoglutarate = L-aspartate 4-semialdehyde + L-glutamate [RHEA:11160]
  Cofactors: pyridoxal 5'-phosphate
Step 2 of 2: L-2,4-diaminobutyrate decarboxylase, gene ddc (HI_0946.1), UniProt P71362, EC 4.1.1.86
  L-2,4-diaminobutanoate + H(+) = propane-1,3-diamine + CO2 [RHEA:15689]
  Cofactors: pyridoxal 5'-phosphate

Pathway: 1,3-diaminopropane biosynthesis (amine and polyamine biosynthesis) in Haemophilus influenzae (strain ATCC 51907 / DSM 11121 / KW20 / Rd).
